Regulated operon: gutR
Organism: Bacillus subtilis 168
Source: DBTBS 4.1

Genes
Genes Synonyms Direction Genome position Function COG ID
gutR
- 664775..667264 COG5635T

Operon evidence: Northern blotting (2.8 kb transcript); upstream and downstream genes are on the opposite strand
Reference: Watanabe S, et al. (2003), Genbank AB007637

Promoters

No Data

Terminator

Terminator sequence Absolute position Position from stop codon Free energy [kcal/mol] Downstream of
GGAAAGGCCAACTGAAGTCGCAGTTGGCCTTTCGTTTCTTATTA
     >>>>>>>>>      <<<<<<<<<
664700..664723
52..75
-18.0
gutR
